Xenobiotic degradation in Corynebacterium glutamicum (strain ATCC 13032 / DSM 20300 / JCM 1318 / BCRC 11384 / CCUG 27702 / LMG 3730 / NBRC 12168 / NCIMB 10025 / NRRL B-2784 / 534)

Class: Xenobiotic degradation

Member: 3-hydroxybenzoate 6-hydroxylase, gene Cgl3026, UniProt Q8NLB6, EC 1.14.13.24
  3-hydroxybenzoate + NADH + O2 + H(+) => 2,5-dihydroxybenzoate + NAD(+) + H2O [RHEA:22692] PMID:20806251
  Cofactors: FAD
  Regulation: Activity is reduced by the addition of 0.1 mM of various metal ions, including Ca(2+) (16%), Mn(2+) (20%), K(+) (30%), Zn(2+) (64%) and Cu(2+) (83%). However, the addition of 0.1 mM Mg(2+) enhances activity by 16%.
  Function: Catalyzes the NADH-dependent conversion of 3-hydroxybenzoate to gentisate (2,5-dihydroxybenzoate). Is involved in the utilization of 3-hydroxybenzoate as a sole source of carbon and energy for C.glutamicum growth. Displays a high preference for NADH over NADPH as cosubstrate. Is not active with 4-hydroxybenzoate, salicylate, protocatechuate or benzoate as substrates.
  Evidence for the pathway: by similarity
